SCARNA8 (Homo sapiens): relations recorded in Comparative Toxicogenomics Database

SCARNA8 is affected by Lactic Acid [PMID 30851411]; aflatoxin B1 [PMID 27153756]; valproic acid [PMID 29154799].